Organism: Salmonella gallinarum (strain 287/91 / NCTC 13346)

Sub-pathway: L-threonine from L-aspartate
Step 4 of 5: Homoserine kinase, gene thrB (SG0003), UniProt B5REZ9, EC 2.7.1.39
  L-homoserine + ATP = O-phospho-L-homoserine + ADP + H(+) [RHEA:13985]
  Location: Cytoplasm
  Evidence for the pathway: by sequence model

Pathway: L-threonine biosynthesis (amino-acid biosynthesis) in Salmonella gallinarum (strain 287/91 / NCTC 13346).
